Regulon: DesR regulon
Organism: Bacillus clausii KSM-K16
Source: RegPrecise 3
Regulator type: Transcription factor
Regulation mode: repressor
Size: 3 genes in 1 operons
Method: comparative genomics reconstruction; positions are relative to the first gene's start codon
Biological process: Cold shock response
Regulator family: LuxR
Regulator locus tag: ABC0736
Regulog: DesR - Bacillales

Regulated operons:
- des-desK-desR. Site: ATGACAT-(0)-TTGTCAT at -98 (score 7). Genes: des (ABC0734): Fatty-acid desaturase (EC 1.14.99.-); desK (ABC0735): Two-component sensor histidine kinase; desR (ABC0736): Two-component response regulator of cold shock, OmpR family.
